Pathway figure: Regulation of Ceramide Biosynthesis by TOR Complex 2
Paper: Regulation of Ceramide Biosynthesis by TOR Complex 2. Sofia Aronova, et al. Cell Metab. ;7(2):10.1016/j.cmet.2007.11.015. PMC3882310, F1
Text mining of the figure suggests these Homo sapiens genes: PPFIA1, SPTLC2, GLI3, CERS1, SPTLC1, CSH1

Caption: Shown are some of the major intermediates of the pathway as well as a selected set of genes encoding proteins required for specific steps of the pathway considered here. Not shown is Ydc1, an alkaline ceramidase that catabolizes DHS-ceramides.
